RHEA:27914: 4-amino-2-methyl-5-(diphosphooxymethyl)pyrimidine + H2O = 4-amino-2-methyl-5-(phosphooxymethyl)pyrimidine + phosphate + H(+)

Left side:
- 4-amino-2-methyl-5-(diphosphooxymethyl)pyrimidine [4-amino-2-methyl-5-diphosphonatooxymethylpyrimidine(3−)]: CHEBI:57841; formula C6H8N3O7P2, charge -3; SMILES Cc1ncc(COP(=O)([O-])OP(=O)([O-])[O-])c(N)n1
- H2O [water]: CHEBI:15377; formula H2O, charge 0; SMILES O
Right side:
- 4-amino-2-methyl-5-(phosphooxymethyl)pyrimidine [4-amino-2-methyl-5-phosphonatooxymethylpyrimidine(2−)]: CHEBI:58354; formula C6H8N3O4P, charge -2; SMILES Cc1ncc(COP(=O)([O-])[O-])c(N)n1
- phosphate [hydrogenphosphate]: CHEBI:43474; formula HO4P, charge -2; SMILES O=P([O-])([O-])O
- H(+) [hydron]: CHEBI:15378; formula H, charge 1; SMILES [H+]
Reaction SMILES (left to right): CC1=NC(N)=C(COP(=O)([O-])OP(=O)([O-])[O-])C=N1.[H]O[H]>>CC1=NC=C(COP(=O)([O-])[O-])C(N)=N1.O=P([O-])([O-])O.[H+]
Status: approved, chemically balanced.
Gene Ontology function: GO:0002145 4-amino-5-hydroxymethyl-2-methylpyrimidine diphosphatase activity
Cross-references: EcoCyc RXN0-3543; MetaCyc RXN0-3543

Enzymes curated in Swiss-Prot (57 proteins, 56 organisms):
- Escherichia coli (strain K12): nudJ, Phosphatase NudJ (P0AEI6; experimental; PMID:15292217); cof, HMP-PP phosphatase (P46891; experimental; PMID:15292217)
- Citrobacter koseri (strain ATCC BAA-895 / CDC 4225-83 / SGSC4696): cof, HMP-PP phosphatase (A8AK07; by sequence model)
- Cronobacter sakazakii (strain ATCC BAA-894) (Enterobacter sakazakii): cof, HMP-PP phosphatase (A7MFJ6; by sequence model)
- Enterobacter sp. (strain 638): cof, HMP-PP phosphatase (A4W7B7; by sequence model)
- Escherichia coli (strain 55989 / EAEC): cof, HMP-PP phosphatase (B7L683; by sequence model)
- Escherichia coli (strain K12 / DH10B): cof, HMP-PP phosphatase (B1XFN4; by sequence model)
- Escherichia coli (strain K12 / MC4100 / BW2952): cof, HMP-PP phosphatase (C4ZTK3; by sequence model)
- Escherichia coli (strain SE11): cof, HMP-PP phosphatase (B6HZQ3; by sequence model)
- Escherichia coli (strain SMS-3-5 / SECEC): cof, HMP-PP phosphatase (B1LJK3; by sequence model)
- Escherichia coli (strain UTI89 / UPEC): cof, HMP-PP phosphatase (Q1RF89; by sequence model)
- Escherichia coli O127:H6 (strain E2348/69 / EPEC): cof, HMP-PP phosphatase (B7UJR9; by sequence model)
- Escherichia coli O139:H28 (strain E24377A / ETEC): cof, HMP-PP phosphatase (A7ZIK4; by sequence model)
- Escherichia coli O157:H7: cof, HMP-PP phosphatase (Q8XE50; by sequence model)
- Escherichia coli O157:H7 (strain EC4115 / EHEC): cof, HMP-PP phosphatase (B5Z3V4; by sequence model)
- Escherichia coli O17:K52:H18 (strain UMN026 / ExPEC): cof, HMP-PP phosphatase (B7N900; by sequence model)
- Escherichia coli O1:K1 / APEC: cof, HMP-PP phosphatase (A1A8B5; by sequence model)
- Escherichia coli O45:K1 (strain S88 / ExPEC): cof, HMP-PP phosphatase (B7MDA5; by sequence model)
- Escherichia coli O6:H1 (strain CFT073 / ATCC 700928 / UPEC): cof, HMP-PP phosphatase (Q8FKA2; by sequence model)
- Escherichia coli O6:K15:H31 (strain 536 / UPEC): cof, HMP-PP phosphatase (Q0TKJ5; by sequence model)
- Escherichia coli O7:K1 (strain IAI39 / ExPEC): cof, HMP-PP phosphatase (B7NJ48; by sequence model)
- Escherichia coli O8 (strain IAI1): cof, HMP-PP phosphatase (B7M3T9; by sequence model)
- Escherichia coli O81 (strain ED1a): cof, HMP-PP phosphatase (B7MQG2; by sequence model)
- Escherichia coli O9:H4 (strain HS): cof, HMP-PP phosphatase (A7ZXA4; by sequence model)
- Escherichia fergusonii (strain ATCC 35469 / DSM 13698 / CCUG 18766 / IAM 14443 / JCM 21226 / LMG 7866 / NBRC 102419 / NCTC 12128 / CDC 0568-73): cof, HMP-PP phosphatase (B7LMD3; by sequence model)
- Klebsiella pneumoniae subsp. pneumoniae (strain ATCC 700721 / MGH 78578): cof, HMP-PP phosphatase (A6T5I9; by sequence model)
- Klebsiella variicola (strain 342) (Klebsiella pneumoniae): cof, HMP-PP phosphatase (B5Y0T3; by sequence model)
- Salmonella agona (strain SL483): cof, HMP-PP phosphatase (B5EXJ7; by sequence model)
- Salmonella arizonae (strain ATCC BAA-731 / CDC346-86 / RSK2980): cof, HMP-PP phosphatase (A9MM14; by sequence model)
- Salmonella choleraesuis (strain SC-B67): cof, HMP-PP phosphatase (Q57SA6; by sequence model)
- Salmonella dublin (strain CT_02021853): cof, HMP-PP phosphatase (B5FKW1; by sequence model)
- Salmonella enteritidis PT4 (strain P125109): cof, HMP-PP phosphatase (B5QU47; by sequence model)
- Salmonella gallinarum (strain 287/91 / NCTC 13346): cof, HMP-PP phosphatase (B5R6V8; by sequence model)
- Salmonella heidelberg (strain SL476): cof, HMP-PP phosphatase (B4T9F2; by sequence model)
- Salmonella newport (strain SL254): cof, HMP-PP phosphatase (B4SWV0; by sequence model)
- Salmonella paratyphi A (strain AKU_12601): cof, HMP-PP phosphatase (B5BD74; by sequence model)
- Salmonella paratyphi A (strain ATCC 9150 / SARB42): cof, HMP-PP phosphatase (Q5PFM4; by sequence model)
- Salmonella paratyphi B (strain ATCC BAA-1250 / SPB7): cof, HMP-PP phosphatase (A9MWC0; by sequence model)
- Salmonella schwarzengrund (strain CVM19633): cof, HMP-PP phosphatase (B4TMD5; by sequence model)
- Salmonella typhi: cof, HMP-PP phosphatase (Q8Z8U7; by sequence model)
- Salmonella typhimurium (strain LT2 / SGSC1412 / ATCC 700720): cof, HMP-PP phosphatase (Q8ZRB6; by sequence model)
- Serratia proteamaculans (strain 568): cof, HMP-PP phosphatase (A8GAR8; by sequence model)
- Shigella boydii serotype 18 (strain CDC 3083-94 / BS512): cof, HMP-PP phosphatase (B2U4Q1; by sequence model)
- Shigella boydii serotype 4 (strain Sb227): cof, HMP-PP phosphatase (Q325F5; by sequence model)
- Shigella flexneri: cof, HMP-PP phosphatase (Q83M49; by sequence model)
- Shigella flexneri serotype 5b (strain 8401): cof, HMP-PP phosphatase (Q0T7D7; by sequence model)
- Shigella sonnei (strain Ss046): cof, HMP-PP phosphatase (Q3Z4V2; by sequence model)
- Yersinia enterocolitica serotype O:8 / biotype 1B (strain NCTC 13174 / 8081): cof, HMP-PP phosphatase (A1JNL2; by sequence model)
- Yersinia pestis: cof, HMP-PP phosphatase (Q7CK25; by sequence model)
- Yersinia pestis (strain Pestoides F): cof, HMP-PP phosphatase (A4TPD3; by sequence model)
- Yersinia pestis bv. Antiqua (strain Angola): cof, HMP-PP phosphatase (A9QZP3; by sequence model)
- Yersinia pestis bv. Antiqua (strain Antiqua): cof, HMP-PP phosphatase (Q1C4L7; by sequence model)
- Yersinia pestis bv. Antiqua (strain Nepal516): cof, HMP-PP phosphatase (Q1CL56; by sequence model)
- Yersinia pseudotuberculosis serotype I (strain IP32953): cof, HMP-PP phosphatase (Q66DS5; by sequence model)
- Yersinia pseudotuberculosis serotype IB (strain PB1/+): cof, HMP-PP phosphatase (B2K6W6; by sequence model)
- Yersinia pseudotuberculosis serotype O:1b (strain IP 31758): cof, HMP-PP phosphatase (A7FLB5; by sequence model)
- Yersinia pseudotuberculosis serotype O:3 (strain YPIII): cof, HMP-PP phosphatase (B1JHR2; by sequence model)

Literature: PMID:15292217, PMID:16990279
